L-threonyl-[protein] + acetyl-CoA = O-acetyl-L-threonyl-[protein] + CoA
Rhea reaction RHEA:65340

Left side:
- L-threonyl-[protein]: GENERIC:11060; reactive part L-threonine residue (CHEBI:30013)
- acetyl-CoA [acetyl-CoA(4−)]: CHEBI:57288; formula C23H34N7O17P3S, charge -4; SMILES CC(=O)SCCNC(=O)CCNC(=O)[C@H](O)C(C)(C)COP(=O)([O-])OP(=O)([O-])OC[C@H]1O[C@@H](n2cnc3c(N)ncnc32)[C@H](O)[C@@H]1OP(=O)([O-])[O-]
Right side:
- O-acetyl-L-threonyl-[protein]: GENERIC:16780; reactive part O-acetyl-L-threonine residue (CHEBI:141025)
- CoA [coenzyme A(4−)]: CHEBI:57287; formula C21H32N7O16P3S, charge -4; SMILES CC(C)(COP(=O)([O-])OP(=O)([O-])OC[C@H]1O[C@@H](n2cnc3c(N)ncnc32)[C@H](O)[C@@H]1OP(=O)([O-])[O-])[C@@H](O)C(=O)NCCC(=O)NCCS
Reaction SMILES (left to right): *N[C@H](C(*)=O)[C@@H](C)O.CC(=O)SCCNC(=O)CCNC(=O)[C@H](O)C(C)(C)COP(=O)([O-])OP(=O)([O-])OC[C@H]1O[C@@H](N2C=NC3=C2N=CN=C3N)[C@H](O)[C@@H]1OP(=O)([O-])[O-]>>*N[C@H](C(*)=O)[C@@H](C)OC(C)=O.CC(C)(COP(=O)([O-])OP(=O)([O-])OC[C@H]1O[C@@H](N2C=NC3=C2N=CN=C3N)[C@H](O)[C@@H]1OP(=O)([O-])[O-])[C@@H](O)C(=O)NCCC(=O)NCCS
Status: approved, chemically balanced.

Enzymes curated in Swiss-Prot (7 proteins, 7 organisms):
- Yersinia pestis: yopJ, Serine/threonine-protein acetyltransferase YopJ (O68718; physiological direction left-to-right; experimental; PMID:22802624)
- Yersinia pseudotuberculosis: yopJ, Serine/threonine-protein acetyltransferase YopJ (A0A0N9NCU6; physiological direction left-to-right; experimental; PMID:16728640)
- Yersinia pseudotuberculosis serotype O:3 (strain YPIII): yopJ, Serine/threonine-protein acetyltransferase YopJ (P0DUD0; physiological direction left-to-right; experimental; PMID:22520462)
- Pseudomonas syringae pv. syringae: hopZ1a, Serine/threonine-protein acetyltransferase HopZ1a (Q6VE93; physiological direction left-to-right; by similarity)
- Sinorhizobium fredii (strain NBRC 101917 / NGR234): NGR_a02610, Serine/threonine-protein acetyltransferase NGR_a02610 (P55555; physiological direction left-to-right; by similarity)
- Xanthomonas euvesicatoria: avrRxv, Serine/threonine-protein acetyltransferase AvrRxv (Q08678; physiological direction left-to-right; by similarity)
- Yersinia pseudotuberculosis serotype I (strain IP32953): yopJ, Serine/threonine-protein acetyltransferase YopJ (P0DUC9; physiological direction left-to-right; by similarity)

Literature: PMID:22802624, PMID:17412595, PMID:16728640
